Reaction: cefpirome + H2O = Substituted beta-amino acid
Not balanced or not checked.

The same reaction in each source database:
- SABIO-RK: H2O + Cefpirome = Substituted beta-amino acid

Names: beta-lactamase
EC numbers: 3.5.2.6 (beta-lactamase)
Source identifiers: SABIO-RK 9915
MetaNetX MNXR134110
